Caption: Tryptophan metabolic pathway.Abbreviations: 5-HT, serotonin; 5-HTP, 5-hydroxytryptophan; TPH, tryptophan hydroxylase; TDO, tryptophan dioxygenase; IDO, indoleamine 2,3-dioxygenase; KAT 1, kynurenine aminotransferase I; KAT II, kynurenine aminotransferase II; QPRT, quinolinic acid phosphoribosyltransferase; NAD, nicotinamide adenine dinucleotide; NMDA, N-methyl-D-asparate.
Paper: A biological pathway linking inflammation and depression: activation of indoleamine 2,3-dioxygenase. David M Christmas, et al. Neuropsychiatr Dis Treat. 2011;7:431-439. PMC3140295, F1
Pathway figure: A biological pathway linking inflammation and depression: activation of indoleamine 2,3-dioxygenase
